EC 1.12.99.6: hydrogenase (acceptor) (BRENDA) (part 2 of 7)

Protein (continued):
- hyaA (P69739) (subunit HyaA); Escherichia coli [Volbeda 2013]
- hyaB (P0ACD8) (hydrogenase-1 large chain); Escherichia coli, Escherichia coli K12 [Zhang 2020]
- hyaB (P0ACD8), hyaA (P69739) (hyaB (P0ACD8): large subunit HyaB; hyaA (P69739): small subunit HyaA); Escherichia coli [Pinske 2012]
- hybO (P69741); Escherichia coli, Escherichia coli K12 [Beaton 2018]
- hydA (Q8NKS2) (alpha subunit); Thermococcus kodakarensis [Sasaki 2012]
- Q1KPU9 (fragment); Clostridium butyricum, Clostridium butyricum M1 [Jen 2007]
- Q2EJS7; Lyngbya aestuarii, Lyngbya aestuarii CCY 9616 [Barz 2010]
- Q2EJS7 (uptake hydrogenase large subunit HupL); Lyngbya aestuarii [Ghirardi 2007]
- Q2PWI0, Q2PWI3, Q2PWI4, Q2PWI5, Q2PWI6, Q2PWI7, Q2PWI9, Q2PWJ0, Q2PWJ8, Q38IH5, Q38IH6, Q38IH8, Q38IH9, Q38II3, Q38II4, Q38IJ1 (Q2PWI0: fragment; Q2PWI3: fragment; Q2PWI4: fragment; Q2PWI5: fragment; Q2PWI6: fragment; Q2PWI7: fragment; Q2PWI9: fragment; Q2PWJ0: fragment; Q2PWJ8: fragment; Q38IH5: fragment; Q38IH6: fragment; Q38IH8: fragment; Q38IH9: fragment; Q38II3: fragment; Q38II4: fragment; Q38IJ1: fragment); uncultured bacterium [Xing 2008]
- Q84GM3, Q4G6A7 (large subunit of HupL and small subunit of HupL); Cronbergia siamensis SAG 11.82, Cronbergia siamensis SAG 11.82 TISTR 8012 [Ghirardi 2007]
- Q8YZ11 (large subunit); Nostoc sp. PCC 7120 [Barz 2010]
- UCYN_00710 (D3EMX6); Candidatus Atelocyanobacterium thalassa [Barz 2010]

Reaction and mechanism:
- H2 + acceptor = reduced acceptor (reaction mechanism); Desulfovibrio vulgaris, Megalodesulfovibrio gigas, Clostridium pasteurianum, Desulfovibrio desulfuricans [Foerster 2003, Fontecilla-Camps 1997, Nicolet 2000, Ogata 2002]

Natural substrates and products:
- H2 + acceptor -> acceptor-H2; Megalodesulfovibrio gigas, Allochromatium vinosum [Rodrigues 2003, Lamle 2005]
- H2 + acceptor -> acceptorH2; Allochromatium vinosum, Gloeothece sp. [George 2004, Oliveira 2004]
- H2 + acceptor -> H+ + reduced acceptor; Nostoc sp., Nostoc punctiforme, Lyngbya majuscula, Lyngbya majuscula CCAP 1446/4, Nostoc sp. PCC 7120, Synechocystis sp., Prochlorothrix hollandica, Limnospira maxima, Microcystis aeruginosa, Synechococcus elongatus, Gloeocapsa alpicola, Lyngbya aestuarii, Crocosphaera subtropica ATCC 51142, Candidatus Atelocyanobacterium thalassa, Trichormus variabilis, Cylindrospermopsis raciborskii, Raphidiopsis brookii, Cronbergia siamensis SAG 11.82, Cylindrospermopsis raciborskii CS-505, Crocosphaera subtropica ATCC 51142 CCY 0110, Crocosphaera subtropica ATCC 51142 PCC 8802, Gloeocapsa alpicola CALU 743, Lyngbya aestuarii CCY 9616, Crocosphaera subtropica ATCC 51142 PCC 7424, Raphidiopsis brookii D9, Crocosphaera subtropica ATCC 51142 PCC 8801, Limnospira maxima CS-328, Nostoc sp. PCC 7422, Crocosphaera subtropica ATCC 51142 PCC 7822, Cronbergia siamensis SAG 11.82 TISTR 8012, Synechococcus elongatus PCC 7942, Crocosphaera subtropica ATCC 51142 PCC 7425b, Limnospira maxima FACHBSM, Microcystis aeruginosa NIES-843 [Seabra 2009, Barz 2010]
- H2 + acceptor -> H+ + reduced acceptor (ferredoxin acts as physiological electron donor); Pyrococcus furiosus, Methanosarcina barkeri, Methanosarcina barkeri Fusaro / DSM 804 [Bryant 1989, Meuer 1999]
- H2 + acceptor -> H+ + reduced acceptor (inactivation of hydrogenase genes impairs bacterial nitrogenase activity in Bradyrhizobium sp. (Vigna) and has an effect on total nitrogen content of the symbiotic plant partner, Vigna unguiculata. Hydrogenase activity might be necessary for optimal levels of nitrogenase activity in Bradyrhizobium sp. (Vigna) bacteroids); Bradyrhizobium sp. [Baginsky 2005]
- H2 + acceptor -> H+ + reduced acceptor (reaction mechanism); Desulfovibrio vulgaris, Desulfovibrio vulgaris Miyazaki F, Megalodesulfovibrio gigas, Clostridium pasteurianum, Desulfovibrio desulfuricans [Foerster 2003, Fontecilla-Camps 1997, Nicolet 2000, Ogata 2002]
- H2 + acceptor -> reduced acceptor; Clostridium pasteurianum [Filippi 2015]
- H2 + acceptor -> reduced acceptor (the periplasmic-facing membrane-bound complex functions as a proton pump to convert energy from hydrogen (H2) oxidation into a proton gradient); Escherichia coli, Escherichia coli K12 [Beaton 2018]
- H2 + acceptor <=> H+ + reduced acceptor (2 different enzymes, hydrogenase I and II); Clostridium pasteurianum [Adams 1987]
- H2 + methylene blue -> reduced methylene blue; Escherichia coli [Flanagan 2016]
- H2 + NADPH -> NADP + H+; Pyrococcus furiosus, Pyrococcus furiosus MW0430 [Chandrayan 2015]

Substrates and products:
- a diiron dithiolate complex holding a micro-hydride on the iron atoms and a proton on the basic site of a chelating diphosphine ligand as a structural model of the [FeFe]-hydrogenase active site. The pendant base in the phosphine ligand may play a similar role to the proton-transfer relay as the bridging N in a diiron azadithiolate complex does; synthetic construct [Wang 2008]
- although the HoxF subunit contains binding sites for flavin mononucleotide and NAD(H), cell-free extracts of Allochromatium vinosum does not catalyse a H2-dependent reduction of NAD+; Allochromatium vinosum [Long 2007]
- hydrogenase during its reaction cycle has an autocatalytic step; Thiocapsa roseopersicina [Bodo 2009]
- no activity is observed using NAD+, 2,3-dimethoxy methyl-1,4-benzoquinone, and potassium ferricyanide as electron acceptors; Hydrogenimonas thermophila, Hydrogenimonas thermophila EPI-55-1%T [Nishimura 2010]
- oxidation of hexacarbonyl(1,3-dithiolato-S,S')diiron complexes with varying amounts of dimethyldioxirane as mimics of the active site of [FeFe]-hydrogenase. Chemoselectivity of the oxidation products depends upon the substituent R (R=H, Me, 1/2 (CH2)5); synthetic construct [Windhager 2008]
- protonation of a model of the subsite of [FeFe]-hydrogenase, [Fe2(micro-pdt)(CO)4(PMe3)2]. The deceptively simple stoichiometric reaction is limited by the rate of protonation of the basal-apical isomer followed by its rearrangement to the transoid basal form; synthetic construct [Wright 2009]
- study on the catalytic mechanism of an active-site model of [Fe] hydrogenase by small modifications of the first ligand shell. Dispersion interactions between the active site and the hydride acceptor methenyltetrahydromethanopterin render the hydride transfer step less endergonic and lower its barrier. Substitution of CO by CN-, which resembles [FeFe] hydrogenase-like coordination, inverts the elementary steps H- transfer and H2 cleavage. The catalytic efficiency of [Fe] hydrogenase can be attributed to a flat energy profile throughout the catalytic cycle. Intermediates that are too stable, as they occur, e.g., when one CO ligand is substituted by CN-, significantly slow down the turnover rate of the enzyme. The catalytic activity of the wild-type form of the active-site model could, however, be enhanced by a PH3 ligand substitution of the CO ligand; synthetic construct [Finkelmann 2013]
- the catalytic bias, i.e. the ratio of maximal rates in the two directions is not mainly determined by redox properties of the active site, but rather by steps which occur on sites of the proteins that are remote from the active site; Solidesulfovibrio fructosivorans [Abou Hamdan 2012]
- the enzyme exhibits both proton-reducing and H2-oxidizing activities; Escherichia coli [Pinske 2015]
- formate <=> H2 + CO2; Escherichia coli, Escherichia coli K-12 BW25113 [Maeda 2008]
- H+ + Abz-VAA -> ?; Allochromatium vinosum [George 2004]
- H2 + 2,3,5-triphenyltetrazolium chloride -> reduced 2,3,5-triphenyltetrazolium chloride; Escherichia coli [Pinske 2015]
- H2 + 2,3-dimethyl-1,4-naphthoquinone -> 2,3-dimethyl-naphthoquinol; Wolinella succinogenes [Gross 2004]
- H2 + 2,4,6-trinitrotoluene -> ?; Clostridium acetobutylicum [Kutty 2006]
- H2 + acceptor -> acceptor-H2; Escherichia coli [Maeda 2007]
- H2 + acceptor -> acceptor-H2 (Hyb is essential for hydrogen-dependent growth with a variety of electron acceptors, including Fe3+); Geobacter sulfurreducens [Coppi 2004]
- H2 + acceptor -> H+ + reduced acceptor; Escherichia coli, Cupriavidus necator, Desulfovibrio vulgaris, Desulfovibrio vulgaris Miyazaki F, Frankia sp., Cupriavidus necator H16 / ATCC 23440 / NCIB 10442 / S-10-1, Streptomyces sp., Streptomyces sp. PCB7, Azorhizobium caulinodans, Azorhizobium caulinodans ORS571, 57100 [Ballantine 1985, Burgdorf 2002, Foerster 2003, Leul 2005, Buhrke 2005, Lenz 2007, Constant 2010, Ciccolella 2010]
- H2 + acceptor -> H+ + reduced acceptor (Hya can oxidize both exogenously added H2 and formate hydrogen lyase-evolved H2 anaerobically); Salmonella enterica, Salmonella enterica JSG210, serovar Typhimurium [Zbell 2009]
- H2 + acceptor -> H+ + reduced acceptor (benzyl viologen acts as electron acceptor); Cupriavidus necator, Thermodesulfobacterium thermophilum [Bernhard 2001, Fauque 1992]
- H2 + acceptor -> H+ + reduced acceptor (benzyl viologen, methyl viologen, NADPH and NADH can serve as electron donors); Pyrococcus furiosus [Ma 2000]
- H2 + acceptor -> H+ + reduced acceptor (benzyl viologen, methylene blue and methylviologen can act as electron acceptors); Escherichia coli [Sawers 1986]
- H2 + acceptor -> H+ + reduced acceptor (benzyl viologen, methylene blue, ferredoxin and methylviologen can act as electron acceptors); Methanosarcina barkeri, Methanosarcina barkeri Fusaro / DSM 804 [Meuer 1999]
- H2 + acceptor -> H+ + reduced acceptor (enzyme acts on artificial electron-accepting dyes, but is ineffective with pyridine nucleotides or other soluble physiological electron acceptors); Afipia carboxidovorans [Santiago 1997]
- H2 + acceptor -> H+ + reduced acceptor (enzyme is more active in hydrogen evolution than in hydrogen uptake); Desulfovibrio multispirans [Czechowski 1984]
- H2 + acceptor -> H+ + reduced acceptor (methyl viologen acts as electron acceptor); Thermodesulfobacterium thermophilum, Desulfovibrio desulfuricans, Desulfovibrio desulfuricans Norway [Fauque 1992, Fernandez 1986]
- H2 + acceptor -> H+ + reduced acceptor (methyl viologen and benzyl viologen can serve as electron acceptors); Trichormus variabilis [Serebryakova 1996]
- H2 + acceptor -> H+ + reduced acceptor (methylene blue acts as electron acceptor); Desulfovibrio desulfuricans, Desulfovibrio desulfuricans Norway, Azotobacter vinelandii [Fernandez 1986, Seefeldt 1989]
- H2 + acceptor -> H+ + reduced acceptor (methylene blue, methyl viologen, methionaquinone, FMN and FAD can serve as electron acceptors, but not NAD+ or NADP+); Hydrogenobacter thermophilus, Hydrogenobacter thermophilus TK-6 / IAM 12695 [Ishii 2000]
- H2 + acceptor <=> H+ + reduced acceptor; Desulfovibrio vulgaris, Desulfovibrio vulgaris Hildenborough, Megalodesulfovibrio gigas, Clostridium pasteurianum, Desulfovibrio desulfuricans, Anabaena sp., Trichodesmium erythraeum, Crocosphaera watsonii, Lyngbya aestuarii, Nostoc sp., Gloeothece sp., Cronbergia siamensis SAG 11.82, Crocosphaera watsonii WH8501, Cronbergia siamensis SAG 11.82 TISTR 8012 [Adams 1986, Fontecilla-Camps 1997, Nicolet 2000, Ghirardi 2007]
- H2 + acceptor <=> H+ + reduced acceptor (2 different enzymes, hydrogenase I and II); Clostridium pasteurianum, Megasphaera elsdenii [Adams 1986]
- H2 + acceptor <=> H+ + reduced acceptor (methyl viologen acts as electron acceptor); Clostridium pasteurianum, Pyrococcus furiosus, Desulfovibrio desulfuricans [Adams 1987, Bryant 1989, Hatchikian 1992]
- H2 + acceptor <=> H+ + reduced acceptor (methylene blue acts as electron acceptor); Hydrogenibacillus schlegelii, Pyrococcus furiosus [Aono 1993, Bryant 1989]
- H2 + acceptor <=> H+ + reduced acceptor (reduced ferredoxin can act as acceptor); Pyrococcus furiosus [Bryant 1989]
- H2 + acceptor <=> H2-acceptor; Clostridium butyricum, Clostridium butyricum M1, Clostridium acetobutylicum [Jen 2007, Hambourger 2008]
- H2 + anthraquinone 2,6-disulfonic acid -> anthraquinol 2,6-disulfonic acid; Dehalococcoides mccartyi [Nijenhuis 2005]
- H2 + benzyl viologen -> H+ + reduced benzyl viologen; Alteromonas macleodii [Vargas 2011]
- H2 + benzyl viologen -> reduced benzyl viologen; Escherichia coli [Pinske 2015]
- H2 + Cr6+ -> Cr3+ + H+; Desulfovibrio vulgaris, Desulfomicrobium norvegicum, Solidesulfovibrio fructosivorans [Chardin 2003]
- H2 + fumarate -> succinate; Escherichia coli [Pinske 2015]
- H2 + methenyltetrahydromethanopterin <=> H+ + methylenetetrahydromethanopterin (the heterolytic cleavage of H2 by the enzyme is dependent on the presence of methenyltetrahydromethanopterin); Methanocaldococcus jannaschii [Shima 2008]
- H2 + methenyltetrahydromethanopterin <=> H+ + methylenetetrahydromethanopterin (the presence of methenyltetrahydromethanopterin is essentially required for H2 activation by [Fe] hydrogenase); Methanocaldococcus jannaschii [Vogt 2008]
- H2 + methionaquinone <=> methionaquinol; Hydrogenobacter thermophilus, Hydrogenobacter thermophilus TK-6 / IAM 12695 [Ishii 2000]
- H2 + methyl viologen -> H+ + reduced methyl viologen; Hydrogenimonas thermophila, Hydrogenimonas thermophila EPI-55-1%T, Solidesulfovibrio fructosivorans [Nishimura 2010, Abou Hamdan 2012]
- H2 + NAD+ <=> NADH + H+; Pyrococcus furiosus [Ma 2000]
- H2 + O2 -> ?; Salmonella enterica, Salmonella enterica JSG210, serovar Typhimurium, Cupriavidus necator, Cupriavidus necator H16 / ATCC 23440 / NCIB 10442 / S-10-1 [Zbell 2009, Cracknell 2009]
- H2 + oxidized 2,3-dimethylnaphthoquinone -> 2,3-dimethylnaphthoquinol; Acidianus ambivalens [Laska 2003]
- H2 + oxidized acceptor -> H+ + reduced acceptor; uncultured bacterium, synthetic construct [Xing 2008, Chiang 2009]
- H2 + oxidized acceptor -> H+ + reduced acceptor ([NiFeSe]-hydrogenase is a highly efficient H2 cycling catalyst); Desulfomicrobium baculatum [Parkin 2008]
- H2 + oxidized acceptor -> H+ + reduced acceptor (almost 100% of the membrane-attached MBH is reversibly redox-active); Cupriavidus necator H16 [Saggu 2009]
- H2 + oxidized acceptor -> H+ + reduced acceptor (heterolytic H2 cleavage, with one hydrogen ending up as a bridging hydride and one as a proton on a cysteine ligand, which has a barrier slightly too high to be compatible with measured catalytic turnover rates. Alternative mechanisms suggest heterolytic cleavage as an initial step to generate a complex with nickel in oxidation state Ni(I). In the following cycles, H2 is instead cleaved on nickel using an oxidative addition mechanism with a lower barrier); Solidesulfovibrio fructosivorans [Lill 2009]
- H2 + oxidized amaranth <=> H+ + reduced amaranth; Shewanella decolorationis, Shewanella decolorationis S12 [Hong 2008]
- H2 + oxidized benzyl viologen -> H+ + reduced benzyl viologen; Escherichia coli, Thiocapsa roseopersicina, Hydrogenophaga sp., Hydrogenophaga sp. AH-24 [Sawers 1986, Forzi 2007, Dias 2008, Bodo 2009, Yoon 2009]
- H2 + oxidized benzyl viologen -> H+ + reduceded benzyl viologen; Escherichia coli, Escherichia coli K12 [Beaton 2018]
- H2 + oxidized benzyl viologen -> reduced benzyl viologen; Allochromatium vinosum [George 2004]
- H2 + oxidized benzyl viologen -> reduced benzyl viologen + H+; Dehalococcoides mccartyi, Wolinella succinogenes, Acidianus ambivalens [Nijenhuis 2005, Gross 2004, Laska 2003]
- H2 + oxidized benzyl viologen -> reduced benzyl viologen + H+ (there is at least one autocatalytic reaction step in the hydrogenase-catalyzed reaction); Thiocapsa roseopersicina [Osz 2005]
- H2 + oxidized benzyl viologen <=> H+ + reduceded benzyl viologen; Desulfomicrobium baculatum, Thiocapsa roseopersicina, Thiocapsa roseopersicina Bbs, Desulfomicrobium baculatum 9974 [Tsygankov 2007]
- H2 + oxidized benzyl viologen <=> reduced benzyl viologen + H+; Allochromatium vinosum, Lamprobacter modestohalophilus [George 2004, Zadvorny 2004]
- H2 + oxidized dichloroindophenol -> H+ + reduced dichloroindophenol; Hydrogenimonas thermophila, Hydrogenimonas thermophila EPI-55-1%T [Nishimura 2010]
- H2 + oxidized diquat -> reduced diquat + H+; Dehalococcoides mccartyi [Nijenhuis 2005]
- H2 + oxidized electron acceptor -> H+ + reduced electron acceptor; Chlamydomonas reinhardtii, synthetic construct, Desulfovibrio vulgaris, Desulfovibrio vulgaris str. Hildenborough, Clostridium pasteurianum [Stripp 2009, Barton 2008, Tye 2008, Stiebritz 2009]
- H2 + oxidized electron acceptor -> H+ + reduced electron acceptor (both platinum and pyrolytic graphite edge/HydA electrodes are effective catalysts operating near the reversible potential of the H+/H2 redox couple); Clostridium acetobutylicum [Hambourger 2008]
- H2 + oxidized ethyl viologen -> reduced ethyl viologen + H+; Dehalococcoides mccartyi [Nijenhuis 2005]
- H2 + oxidized ferredoxin <=> reduced ferredoxin; Methanosarcina barkeri, Methanosarcina barkeri Fusaro / DSM 804 [Meuer 1999]
- H2 + oxidized methionaquinone <=> reduced methionaquinone; Hydrogenobacter thermophilus, Hydrogenobacter thermophilus TK-6 / IAM 12695 [Ishii 2000]

References:
[Adams 1987] Adams, M.W.W. The mechanisms of hydrogen activation and carbon monoxide binding by hydrogenase I and hydrogenase II of Clostridium pasteurianum (1987), J. Biol. Chem., 262, 15054-15061.
[Adams 1986] Adams, M.W.W.; Johnson, M.K.; Zambrano, I.C.; Mortenson, L.E. On the novel hydrogen-activating iron-sulfur center of the "iron-only" hydrogenases (1986), Biochimie, 68, 35-41.
[Aono 1993] Aono, S.; Kamachi, T.; Okura, I. Characterization and thermostability of a membrane-bound hydrogenase from a thermophilic hydrogen oxidizing bacterium, Bacillus schlegelii (1993), Biosci. Biotechnol. Biochem., 57, 1177-1179.
[Ballantine 1985] Ballantine, S.P.; Boxer, D.H. Nickel-containing hydrogenase isoenzymes from anaerobically grown Escherichia coli K-12 (1985), J. Bacteriol., 163, 454-459.
[Bernhard 2001] Bernhard, M.; Buhrke, T.; Bleijlevens, B.; De Lacey, A.L.; Fernandez, V.M.; Albracht, S.P.J.; Friedrich, B. The H2 sensor of Ralstonia eutropha. Biochemical characteristics, spectroscopic properties, and its interaction with a histidine protein kinase (2001), J. Biol. Chem., 276, 15592-15597.
[Bryant 1989] Bryant, F.O.; Adams, M.W.W. Characterization of hydrogenase from the hyperthermophilic archaebacterium, Pyrococcus furiosus (1989), J. Biol. Chem., 264, 5070-5079.
[Burgdorf 2002] Burgdorf, T.; De Lacey, A.L.; Friedrich, B. Functional analysis by site-directed mutagenesis of the NAD+-reducing hydrogenase from Ralstonia eutropha (2002), J. Bacteriol., 184, 6280-6288.
[Czechowski 1984] Czechowski, M.H.; He, S.H.; Nacro, M.; DerVartanian, D.V.; Peck, H.D., Jr.; LeGall, J. A cytoplasmic nickel-iron hydrogenase with high specific activity from Desulfovibrio multispirans sp. n., a new species of sulfate reducing bacterium (1984), Biochem. Biophys. Res. Commun., 125, 1025-1032.
[Fauque 1992] Fauque, G.; Czechowski, M.; Berlier, Y.M.; Lespinat, P.A.; LeGall, J.; Moura, J.J.G. Partial purification and characterization of the first hydrogenase isolated from a thermophilic sulfate-reducing bacterium (1992), Biochem. Biophys. Res. Commun., 184, 1256-1260.
[Fernandez 1986] Fernandez, V.M.; Rao, K.K.; Fernandez, M.A.; Cammack, R. Activation and deactivation of the membrane-bound hydrogenase from Desulfovibrio desulfuricans, Norway strain (1986), Biochimie, 68, 43-48.
[Foerster 2003] Foerster, S.; Stein, M.; Brecht, M.; Ogata, H.; Higuchi, Y.; Lubitz, W. Single crystal EPR studies of the reduced active site of [NiFe] hydrogenase from Desulfovibrio vulgaris Miyazaki F (2003), J. Am. Chem. Soc., 125, 83-93.
[Fontecilla-Camps 1997] Fontecilla-Camps, J.C.; Frey, M.; Garcin, E.; Hatchikian, C.; Montet, Y.; Piras, C.; Vernede, X.; Volbeda, A. Hydrogenase: a hydrogen-metabolizing enzyme. What do the crystal structures tell us about its mode of action? (1997), Biochimie, 79, 661-666.
[Ishii 2000] Ishii, M.; Takishita, S.; Iwasaki, T.; Peerapornpisal, Y.; Yoshino, J.I.; Kodama, T.; Igarashi, Y. Purification and characterization of membrane-bound hydrogenase from Hydrogenobacter thermophilus strain TK-6, an obligately autotrophic, thermophilic, hydrogen-oxidizing bacterium (2000), Biosci. Biotechnol. Biochem., 64, 492-502.
[Ma 2000] Ma, K.; Weiss, R.; Adams, M.W.W. Characterization of hydrogenase II from the hyperthermophilic archaeon Pyrococcus furiosus and assessment of its role in sulfur reduction (2000), J. Bacteriol., 182, 1864-1871.
[Hatchikian 1992] Hatchikian, E.C.; Forget, N.; Fernandez, V.M.; Williams, R.; Cammack, R. Further characterization of the [iron]-hydrogenase from Desulfovibrio desulfuricans ATCC 7757 (1992), Eur. J. Biochem., 209, 357-365.
[Meuer 1999] Meuer, J.; Bartoschek, S.; Koch, J.; Kunkel, A.; Hedderich, R. Purification and catalytic properties of Ech hydrogenase from Methanosarcina barkeri (1999), Eur. J. Biochem., 265, 325-335.
[Nicolet 2000] Nicolet, Y.; Lemon, B.J.; Fontecilla-Camps, J.C.; Peters, J.W. A novel FeS cluster in Fe-only hydrogenases (2000), Trends Biochem. Sci., 25, 138-143.
[Ogata 2002] Ogata, H.; Mizoguchi, Y.; Mizuno, N.; Miki, K.; Adachi, S.I.; Yasuoka, N.; Yagi, T.; Yamauchi, O.; Hirota, S.; Higuchi, Y. Structural studies of the carbon monoxide complex of [NiFe]hydrogenase from Desulfovibrio vulgaris Miyazaki F: Suggestion for the initial activation site for dihydrogen (2002), J. Am. Chem. Soc., 124, 11628-11635.
[Seefeldt 1989] Seefeldt, L.C.; Arp, D.J. Oxygen effects on the nickel- and iron-containing hydrogenase from Azotobacter vinelandii (1989), Biochemistry, 28, 1588-1596.
[Serebryakova 1996] Serebryakova, L.T.; Medina, M.; Zorin, N.A.; Gogotov, I.N.; Cammack, R. Reversible hydrogenase of Anabaena variabilis ATCC 29413. Catalytic properties and characterization of redox centers (1996), FEBS Lett., 383, 79-82.
[Sawers 1986] Sawers, R.G.; Boxer, D.H. Purification and properties of membrane-bound hydrogenase isoenzyme 1 from anaerobically grown Escherichia coli K12 (1986), Eur. J. Biochem., 156, 265-275.
[Santiago 1997] Santiago, B.; Meyer, O. Purification and molecular characterization of the H2 uptake membrane-bound NiFe-hydrogenase from the carboxidotrophic bacterium Oligotropha carboxidovorans (1997), J. Bacteriol., 179, 6053-6060.
[Nijenhuis 2005] Nijenhuis, I.; Zinder, S.H. Characterization of hydrogenase and reductive dehalogenase activities of Dehalococcoides ethenogenes strain 195 (2005), Appl. Environ. Microbiol., 71, 1664-1667.
[Chardin 2003] Chardin, B.; Giudici-Orticoni, M.T.; De Luca, G.; Guigliarelli, B.; Bruschi, M. Hydrogenases in sulfate-reducing bacteria function as chromate reductase (2003), Appl. Microbiol. Biotechnol., 63, 315-321.
[Rodrigues 2003] Rodrigues, R.; Valente, F.M.A.; Pereira, I.A.C.; Oliveira, S.; Rodrigues-Pousada, C. A novel membrane-bound Ech [NiFe] hydrogenase in Desulfovibrio gigas (2003), Biochem. Biophys. Res. Commun., 306, 366-375.
[George 2004] George, S.J.; Kurkin, S.; Thorneley, R.N.; Albracht, S.P. Reactions of H2, CO, and O2 with active [NiFe]-hydrogenase from Allochromatium vinosum. A stopped-flow infrared study (2004), Biochemistry, 43, 6808-6819.
[Zadvorny 2004] Zadvorny, O.A.; Zorin, N.A.; Gogotov, I.N.; Gorlenko, V.M. Properties of stable hydrogenase from the purple sulfur bacterium Lamprobacter modestohalophilus (2004), Biochemistry, 69, 164-169.
[Lamle 2005] Lamle, S.E.; Albracht, S.P.; Armstrong, F.A. The mechanism of activation of a [NiFe]-hydrogenase by electrons, hydrogen, and carbon monoxide (2005), J. Am. Chem. Soc., 127, 6595-6604.
[Coppi 2004] Coppi, M.V.; O'Neil, R.A.; Lovley, D.R. Identification of an uptake hydrogenase required for hydrogen-dependent reduction of Fe(III) and other electron acceptors by Geobacter sulfurreducens (2004), J. Bacteriol., 186, 3022-3028.
[Gross 2004] Gross, R.; Pisa, R.; Sanger, M.; Lancaster, C.R.; Simon, J. Characterization of the menaquinone reduction site in the diheme cytochrome b membrane anchor of Wolinella succinogenes NiFe-hydrogenase (2004), J. Biol. Chem., 279, 274-281.
[Laska 2003] Laska, S.; Lottspeich, F.; Kletzin, A. Membrane-bound hydrogenase and sulfur reductase of the hyperthermophilic and acidophilic archaeon Acidianus ambivalens (2003), Microbiology, 149, 2357-2371.
[Oliveira 2004] Oliveira, P.; Leitao, E.; Tamagnini, P.; Moradas-Ferreira, P.; Oxelfelt, F. Characterization and transcriptional analysis of hupSLW in Gloeothece sp. ATCC 27152: an uptake hydrogenase from a unicellular cyanobacterium (2004), Microbiology, 150, 3647-3655.
[Baginsky 2005] Baginsky, C.; Brito, B.; Imperial, J.; Ruiz-Argueeso, T.; Palacios, J.M. Symbiotic hydrogenase activity in Bradyrhizobium sp. (Vigna) increases nitrogen content in Vigna unguiculata plants (2005), Appl. Environ. Microbiol., 71, 7536-7538.
[Leul 2005] Leul, M.; Mattsson, U.; Sellstedt, A. Molecular characterization of uptake hydrogenase in Frankia (2005), Biochem. Soc. Trans., 33, 64-66.
[Osz 2005] Osz, J.; Bagyinka, C. An autocatalytic step in the reaction cycle of hydrogenase from Thiocapsa roseopersicina can explain the special characteristics of the enzyme reaction (2005), Biophys. J., 89, 1984-1989.
[Buhrke 2005] Buhrke, T.; Lenz, O.; Krauss, N.; Friedrich, B. Oxygen tolerance of the H2-sensing [NiFe] hydrogenase from Ralstonia eutropha H16 is based on limited access of oxygen to the active site (2005), J. Biol. Chem., 280, 23791-23796.
[Long 2007] Long, M.; Liu, J.; Chen, Z.; Bleijlevens, B.; Roseboom, W.; Albracht, S.P. Characterization of a HoxEFUYH type of [NiFe] hydrogenase from Allochromatium vinosum and some EPR and IR properties of the hydrogenase module (2007), J. Biol. Inorg. Chem., 12, 62-78.
[Kutty 2006] Kutty, R.; Bennett, G.N. Studies on inhibition of transformation of 2,4,6-trinitrotoluene catalyzed by Fe-only hydrogenase from Clostridium acetobutylicum (2006), J. Ind. Microbiol. Biotechnol., 33, 368-376.
[Ghirardi 2007] Ghirardi, M.L.; Posewitz, M.C.; Maness, P.; Dubini, A.; Yu, J.; Seibert, M. Hydrogenases and hydrogen photoproduction in oxygenic photosynthetic organisms (2007), Annu. Rev. Plant Biol., 58, 71-91.
[Jen 2007] Jen, C.J.; Chou, C.H.; Hsu, P.C.; Yu, S.J.; Chen, W.E.; Lay, J.J.; Huang, C.C.; Wen, F.S. Flow-FISH analysis and isolation of clostridial strains in an anaerobic semi-solid bio-hydrogen producing system by hydrogenase gene target (2007), Appl. Microbiol. Biotechnol., 74, 1126-1134.
[Maeda 2007] Maeda, T.; Sanchez-Torres, V.; Wood, T.K. Escherichia coli hydrogenase 3 is a reversible enzyme possessing hydrogen uptake and synthesis activities (2007), Appl. Microbiol. Biotechnol., 76, 1035-1042.
[Maeda 2008] Maeda, T.; Sanchez-Torres, V.; Wood, T.K. Protein engineering of hydrogenase 3 to enhance hydrogen production (2008), Appl. Microbiol. Biotechnol., 79, 77-86.
[Hong 2008] Hong, Y.G.; Guo, J.; Sun, G.P. Identification of an uptake hydrogenase for hydrogen-dependent dissimilatory azoreduction by Shewanella decolorationis S12 (2008), Appl. Microbiol. Biotechnol., 80, 517-524.
[Tsygankov 2007] Tsygankov, A.A.; Minakov, E.A.; Zorin, N.A.; Gosteva, K.S.; Voronin, O.G.; Karyakin, A.A. Measuring the pH dependence of hydrogenase activities (2007), Biochemistry, 72, 968-973.
[Forzi 2007] Forzi, L.; Hellwig, P.; Thauer, R.K.; Sawers, R.G. The CO and CN(-) ligands to the active site Fe in [NiFe]-hydrogenase of Escherichia coli have different metabolic origins (2007), FEBS Lett., 581, 3317-3321.
[Lenz 2007] Lenz, O.; Zebger, I.; Hamann, J.; Hildebrandt, P.; Friedrich, B. Carbamoylphosphate serves as the source of CN(-), but not of the intrinsic CO in the active site of the regulatory [NiFe]-hydrogenase from Ralstonia eutropha (2007), FEBS Lett., 581, 3322-3326.
[Hambourger 2008] Hambourger, M.; Gervaldo, M.; Svedruzic, D.; King, P.W.; Gust, D.; Ghirardi, M.; Moore, A.L.; Moore, T.A. [FeFe]-hydrogenase-catalyzed H2 production in a photoelectrochemical biofuel cell (2008), J. Am. Chem. Soc., 130, 2015-2022.
[Vogt 2008] Vogt, S.; Lyon, E.J.; Shima, S.; Thauer, R.K. The exchange activities of [Fe] hydrogenase (iron-sulfur-cluster-free hydrogenase) from methanogenic archaea in comparison with the exchange activities of [FeFe] and [NiFe] hydrogenases (2008), J. Biol. Inorg. Chem., 13, 97-106.
[Shima 2008] Shima, S.; Pilak, O.; Vogt, S.; Schick, M.; Stagni, M.S.; Meyer-Klaucke, W.; Warkentin, E.; Thauer, R.K.; Ermler, U. The crystal structure of [Fe]-hydrogenase reveals the geometry of the active site (2008), Science, 321, 572-575.
[Xing 2008] Xing, D.; Ren, N.; Rittmann, B. Genetic diversity of hydrogen-producing bacteria in an acidophilic ethanol-H2-coproducing system, analyzed using the [Fe]-hydrogenase gene (2008), Appl. Environ. Microbiol., 74, 1232-1239.
[Dias 2008] Dias, A.V.; Mulvihill, C.M.; Leach, M.R.; Pickering, I.J.; George, G.N.; Zamble, D.B. Structural and biological analysis of the metal sites of Escherichia coli hydrogenase accessory protein HypB (2008), Biochemistry, 47, 11981-11991.
[Lill 2009] Lill, S.O.; Siegbahn, P.E. An autocatalytic mechanism for NiFe-hydrogenase: reduction to Ni(I) followed by oxidative addition (2009), Biochemistry, 48, 1056-1066.
[Stripp 2009] Stripp, S.; Sanganas, O.; Happe, T.; Haumann, M. The structure of the active site H-cluster of [FeFe] hydrogenase from the green alga Chlamydomonas reinhardtii studied by X-ray absorption spectroscopy (2009), Biochemistry, 48, 5042-5049.
[Bodo 2009] Bodo, G.; Branca, R.M.; Toth, A.; Horvath, D.; Bagyinka, C. Concentration-dependent front velocity of the autocatalytic hydrogenase reaction (2009), Biophys. J., 96, 4976-4983.
[Windhager 2008] Windhager, J.; Seidel, R.A.; Apfel, U.P.; Goerls, H.; Linti, G.; Weigand, W. Oxidation of diiron and triiron sulfurdithiolato complexes: mimics for the active site of [FeFe]-hydrogenase (2008), Chem. Biodivers., 5, 2023-2041.
[Wright 2009] Wright, J.A.; Pickett, C.J. Protonation of a subsite analogue of [FeFe]-hydrogenase: mechanism of a deceptively simple reaction revealed by time-resolved IR spectroscopy (2009), Chem. Commun. (Camb. ), 38, 5719-5721.
[Wang 2008] Wang, N.; Wang, M.; Zhang, T.; Li, P.; Liu, J.; Sun, L. A proton-hydride diiron complex with a base-containing diphosphine ligand relevant to the [FeFe]-hydrogenase active site (2008), Chem. Commun. (Camb. ), 44, 5800-5802.
[Yoon 2009] Yoon, K.S.; Sakai, Y.; Tsukada, N.; Fujisawa, K.; Nishihara, H. Purification and biochemical characterization of a membrane-bound [NiFe]-hydrogenase from a hydrogen-oxidizing, lithotrophic bacterium, Hydrogenophaga sp. AH-24 (2009), FEMS Microbiol. Lett., 290, 114-120.
[Barton 2008] Barton, B.E.; Rauchfuss, T.B. Terminal hydride in [FeFe]-hydrogenase model has lower potential for H2 production than the isomeric bridging hydride (2008), Inorg. Chem., 47, 2261-2263.
[Tye 2008] Tye, J.W.; Darensbourg, M.Y.; Hall, M.B. Refining the active site structure of iron-iron hydrogenase using computational infrared spectroscopy (2008), Inorg. Chem., 47, 2380-2388.
[Stiebritz 2009] Stiebritz, M.T.; Reiher, M. Theoretical study of dioxygen induced inhibition of [FeFe]-hydrogenase (2009), Inorg. Chem., 48, 7127-7140.
[Chiang 2009] Chiang, M.H.; Liu, Y.C.; Yang, S.T.; Lee, G.H. Biomimetic model featuring the NH proton and bridging hydride related to a proposed intermediate in enzymatic H(2) production by Fe-only hydrogenase (2009), Inorg. Chem., 48, 7604-7612.
[Parkin 2008] Parkin, A.; Goldet, G.; Cavazza, C.; Fontecilla-Camps, J.C.; Armstrong, F.A. The difference a Se makes? Oxygen-tolerant hydrogen production by the [NiFeSe]-hydrogenase from Desulfomicrobium baculatum (2008), J. Am. Chem. Soc., 130, 13410-13416.
[Saggu 2009] Saggu, M.; Zebger, I.; Ludwig, M.; Lenz, O.; Friedrich, B.; Hildebrandt, P.; Lendzian, F. Spectroscopic insights into the oxygen-tolerant membrane-associated [NiFe] hydrogenase of Ralstonia eutropha H16 (2009), J. Biol. Chem., 284, 16264-16276.
[Zbell 2009] Zbell, A.; Maier, R. Role of the Hya hydrogenase in recycling of anaerobically produced H2 in Salmonella enterica serovar Typhimurium (2009), Appl. Environ. Microbiol., 75, 1456-1459.
[Vargas 2011] Vargas, W.A.; Weyman, P.D.; Tong, Y.; Smith, H.O.; Xu, Q. A [NiFe]-hydrogenase from Alteromonas macleodii with unusual stability in the presence of oxygen and high temperature (2011), Appl. Environ. Microbiol., 77, 1990-1998.
[Nishimura 2010] Nishimura, H.; Kitano, Y.; Inoue, T.; Nomura, K.; Sako, Y. Purification and characterization of membrane-associated hydrogenase from the deep-sea epsilonproteobacterium Hydrogenimonas thermophila (2010), Biosci. Biotechnol. Biochem., 74, 1624-1630.
[Constant 2010] Constant, P.; Chowdhury, S.P.; Pratscher, J.; Conrad, R. Streptomycetes contributing to atmospheric molecular hydrogen soil uptake are widespread and encode a putative high-affinity [NiFe]-hydrogenase (2010), Environ. Microbiol., 12, 821-829.
[Seabra 2009] Seabra, R.; Santos, A.; Pereira, S.; Moradas-Ferreira, P.; Tamagnini, P. Immunolocalization of the uptake hydrogenase in the marine cyanobacterium Lyngbya majuscula CCAP 1446/4 and two Nostoc strains (2009), FEMS Microbiol. Lett., 292, 57-62.
[Ciccolella 2010] Ciccolella, C.O.; Raynard, N.A.; Mei, J.H.; Church, D.C.; Ludwig, R.A. Symbiotic legume nodules employ both rhizobial exo- and endo-hydrogenases to recycle hydrogen produced by nitrogen fixation (2010), PLoS ONE, 5, e12094.
[Barz 2010] Barz, M.; Beimgraben, C.; Staller, T.; Germer, F.; Opitz, F.; Marquardt, C.; Schwarz, C.; Gutekunst, K.; Vanselow, K.H.; Schmitz, R.; LaRoche, J.; Schulz, R.; Appel, J. Distribution analysis of hydrogenases in surface waters of marine and freshwater environments (2010), PLoS ONE, 5, e13846.
[Cracknell 2009] Cracknell, J.A.; Wait, A.F.; Lenz, O.; Friedrich, B.; Armstrong, F.A. A kinetic and thermodynamic understanding of O2 tolerance in [NiFe]-hydrogenases (2009), Proc. Natl. Acad. Sci. USA, 106, 20681-20686.
[Sasaki 2012] Sasaki, D.; Watanabe, S.; Kanai, T.; Atomi, H.; Imanaka, T.; Miki, K. Characterization and in vitro interaction study of a [NiFe] hydrogenase large subunit from the hyperthermophilic archaeon Thermococcus kodakarensis KOD1 (2012), Biochem. Biophys. Res. Commun., 417, 192-196.
[Abou Hamdan 2012] Abou Hamdan, A.; Dementin, S.; Liebgott, P.P.; Gutierrez-Sanz, O.; Richaud, P.; De Lacey, A.L.; Rousset, M.; Bertrand, P.; Cournac, L.; Leger, C. Understanding and tuning the catalytic bias of hydrogenase (2012), J. Am. Chem. Soc., 134, 8368-8371.
[Finkelmann 2013] Finkelmann, A.R.; Stiebritz, M.T.; Reiher, M. Kinetic modeling of hydrogen conversion at [Fe] hydrogenase active-site models (2013), J. Phys. Chem. B, 117, 4806-4817.
[Pinske 2012] Pinske, C.; McDowall, J.S.; Sargent, F.; Sawers, R.G. Analysis of hydrogenase 1 levels reveals an intimate link between carbon and hydrogen metabolism in Escherichia coli K-12 (2012), Microbiology, 158, 856-868.
[Volbeda 2013] Volbeda, A.; Darnault, C.; Parkin, A.; Sargent, F.; Armstrong, F.A.; Fontecilla-Camps, J.C. Crystal structure of the O(2)-tolerant membrane-bound hydrogenase 1 from Escherichia coli in complex with its cognate cytochrome b (2013), Structure, 21, 184-190.
[Flanagan 2016] Flanagan, L.A.; Wright, J.J.; Roessler, M.M.; Moir, J.W.; Parkin, A. Re-engineering a NiFe hydrogenase to increase the H2 production bias while maintaining native levels of O2 tolerance (2016), Chem. Commun. (Camb.), 52, 9133-9136 .
[Filippi 2015] Filippi, G.; Arrigoni, F.; Bertini, L.; De Gioia, L.; Zampella, G. DFT dissection of the reduction step in H2 catalytic production by [FeFe]-hydrogenase-inspired models can the bridging hydride become more reactive than the terminal isomer? (2015), Inorg. Chem., 54, 9529-9542 .
[Pinske 2015] Pinske, C.; Jaroschinsky, M.; Linek, S.; Kelly, C.L.; Sargent, F.; Sawers, R.G. Physiology and bioenergetics of [NiFe]-hydrogenase 2-catalyzed H2-consuming and H2-producing reactions in Escherichia coli (2015), J. Bacteriol., 197, 296-306 .
[Chandrayan 2015] Chandrayan, S.K.; Wu, C.H.; McTernan, P.M.; Adams, M.W. High yield purification of a tagged cytoplasmic [NiFe]-hydrogenase and a catalytically-active nickel-free intermediate form (2015), Protein Expr. Purif., 107, 90-94 .
[Beaton 2018] Beaton, S.E.; Evans, R.M.; Finney, A.J.; Lamont, C.M.; Armstrong, F.A.; Sargent, F.; Carr, S.B. The structure of hydrogenase-2 from Escherichia coli implications for H2-driven proton pumping (2018), Biochem. J., 475, 1353-1370 .
[Zhang 2020] Zhang, L.; Morello, G.; Carr, S.B.; Armstrong, F.A. Aerobic photocatalytic H2 production by a [NiFe] hydrogenase engineered to place a silver nanocluster in the electron relay (2020), J. Am. Chem. Soc., 142, 12699-12707 .